Caption: The effect of AP-2β on serotonergic transmission in the brain. AP-2β enhances the 5-HT levels in the synaptic cleft by increasing the transcription Vmat [] and repressing 5-HTT [, , ] and MAO-A [, –]. AP-2β has binding sites on TPH & AADC genes and 5-HT receptor [, –], but its effect on them is unknown. 5-HT: serotonin; Vmat: Drosophila vesicular monoamine transporter; 5-HTT: 5-HT transporters; MAO-A: monoamine oxidase-A; TPH: tryptophan hydroxylase; AADC: aromatic L‐Amino acid decarboxylase; 5-HT receptor: serotonin receptor
Paper: The regulatory role of AP-2β in monoaminergic neurotransmitter systems: insights on its signalling pathway, linked disorders and theragnostic potential. Mohamed H. Al-Sabri, et al. Cell Biosci. 2022;12:151. PMC9461128, F4
Pathway figure: Regulatory role of AP-2B in monoaminergic neurotransmitter systems: insights on its signalling pathway, linked disorders and theragnostic potential
